# EGFR
Type: protein
Organism: Homo sapiens
Identifier: P00533
Protein name: Epidermal growth factor receptor

Targets:
1. EGFR up-regulates the activity of JAK1 (indirect). PMID 15284024
2. EGFR up-regulates the activity of JAK2 (indirect). PMID 15284024
3. EGFR up-regulates the activity of MYC (indirect). PMID 26592448
4. EGFR up-regulates NCK1 (indirect). PMID 9362449
5. EGFR up-regulates ERBB2 by binding. PMID 11279155
6. EGFR up-regulates ErbB receptor family (protein family) by binding. PMID 11279155
7. EGFR up-regulates the activity of GRB2 by binding. PMID 24697349, PMID 16729043, PMID 7518560
8. EGFR up-regulates the activity of NCK1 by binding. PMID 1333047
9. EGFR up-regulates NCK2 by binding. PMID 10026169
10. EGFR up-regulates PI3K (complex) by binding. PMID 14967450, PMID 26918608
11. EGFR up-regulates PIK3R1 by binding. PMID 26918608, PMID 14967450
12. EGFR up-regulates the activity of SHC1 by binding. PMID 11350724
13. EGFR up-regulates SHC1 by binding. PMID 7518560
14. EGFR up-regulates SHC2 by binding. PMID 11350724
15. EGFR up-regulates SHC3 by binding. PMID 24212772
16. EGFR up-regulates STAT5A by binding. PMID 10358079, PMID 16729043
17. EGFR up-regulates the activity of ACAT1 by phosphorylation. PMID 27867011
18. EGFR up-regulates the activity of AGO2 by phosphorylation at Tyr393. PMID 25137592
19. EGFR up-regulates ANXA1 by phosphorylation at Tyr21. PMID 24103589
20. EGFR up-regulates the activity of ASAP3 by phosphorylation at Tyr34. PMID 23776207
21. EGFR up-regulates the activity of ATM by phosphorylation at Tyr370. PMID 25601159
22. EGFR up-regulates the activity of AXL by phosphorylation at Tyr779. PMID 27775700
23. EGFR up-regulates the activity of CBL by phosphorylation at Tyr371. PMID 29920512
24. EGFR up-regulates the activity of CTNNB1 by phosphorylation at Tyr654, Tyr142. PMID 25164010, PMID 22558232
25. EGFR up-regulates the activity of DOCK1 by phosphorylation at Ser1250. PMID 23728337
26. EGFR up-regulates the activity of EGFR by phosphorylation at Tyr1092, Tyr1069, Tyr1016, Tyr1110, Tyr1172, Tyr1197, Tyr869. PMID 16122376, PMID 10653583, PMID 10635327
27. EGFR up-regulates EPS15 by phosphorylation at Tyr849. PMID 24269888
28. EGFR up-regulates the activity of ERBB2 by phosphorylation at Tyr1248. PMID 12354693
29. EGFR up-regulates ERBB3 by phosphorylation at Tyr1289, Tyr1276. PMID 7929151
30. EGFR up-regulates the activity of ERRFI1 by phosphorylation at Tyr394; target modified by phosphorylation:Tyr395. PMID 26280531
31. EGFR up-regulates ESR1 by phosphorylation. PMID 11887937
32. EGFR up-regulates EZR by phosphorylation at Tyr354. PMID 15647376
33. EGFR up-regulates the activity of FUS by phosphorylation. PMID 32678881
34. EGFR up-regulates GAB1 by phosphorylation at Tyr406, Tyr659, Tyr447, Tyr285, Tyr627. PMID 9890893
35. EGFR up-regulates the activity of GAB1 by phosphorylation at Tyr589, Tyr307, Tyr373, Tyr472. PMID 9890893, PMID 10734310
36. EGFR up-regulates the activity of GLUD1 by phosphorylation at Tyr135. PMID 36516759
37. EGFR up-regulates the activity of GNAI1 by phosphorylation at Tyr154, Tyr155, Tyr320. PMID 33139573
38. EGFR up-regulates the activity of GRK2 by phosphorylation at Tyr13. PMID 23904266
39. EGFR up-regulates GSTP1 by phosphorylation at Tyr4, Tyr8, Tyr199. PMID 19254954
40. EGFR up-regulates HGS by phosphorylation at Tyr329. PMID 12953068
41. EGFR up-regulates the activity of HGS by phosphorylation at Tyr334. PMID 12953068
42. EGFR up-regulates the activity of IKBKE by phosphorylation at Tyr153, Tyr179. PMID 27287717
43. EGFR up-regulates the activity of JAK1/STAT1/STAT3 (complex) by phosphorylation. PMID 15284024
44. EGFR up-regulates the activity of KCND3 by phosphorylation at Tyr136. PMID 22198508
45. EGFR up-regulates the activity of KCNJ4 by phosphorylation at Tyr234. PMID 21486282
46. EGFR up-regulates the activity of KCNN1 by phosphorylation at Tyr109. PMID 23496660
47. EGFR up-regulates the activity of LYN by phosphorylation at Tyr32. PMID 23764002
48. EGFR up-regulates the activity of MST1R by phosphorylation. PMID 23799848
49. EGFR up-regulates the activity of MUC1 by phosphorylation at Tyr1229. PMID 11483589
50. EGFR up-regulates the activity of NIBAN2 by phosphorylation at Tyr593. PMID 26721396
51. EGFR up-regulates the activity of NOTCH3 by phosphorylation. PMID 25125655
52. EGFR up-regulates the activity of PARP1 by phosphorylation. PMID 30573522
53. EGFR up-regulates PCNA by phosphorylation at Tyr211. PMID 17115032
54. EGFR up-regulates the activity of PELI1 by phosphorylation at Tyr154, Thr264. PMID 36841821
55. EGFR up-regulates PIK3C2B by phosphorylation. PMID 10805725
56. EGFR up-regulates PKIA by phosphorylation at Tyr8. PMID 1956339
57. EGFR up-regulates PLCG1 by phosphorylation at Tyr783, Tyr472, Tyr1253, Tyr771. PMID 9176240, PMID 1689310
58. EGFR up-regulates the activity of PLD2 by phosphorylation at Tyr179. PMID 9837959
59. EGFR up-regulates PTK2 by phosphorylation at Tyr194, Tyr5. PMID 20802513
60. EGFR up-regulates PTPN1 by phosphorylation at Tyr66. PMID 9355745
61. EGFR up-regulates the activity of PTPN11 by phosphorylation at Tyr542. PMID 19427850
62. EGFR up-regulates RGS16 by phosphorylation at Tyr177, Tyr168. PMID 11602604, PMID 12588871
63. EGFR up-regulates the activity of SCAMP1 by phosphorylation at Tyr37. PMID 9658162
64. EGFR up-regulates the activity of SCAMP3 by phosphorylation at Tyr41. PMID 9658162
65. EGFR up-regulates the activity of SHC3 by phosphorylation at Tyr283, Tyr219, Tyr301, Tyr218. PMID 11791173
66. EGFR stabilizes SOX2 by phosphorylation at Tyr277. PMID 31823521
67. EGFR up-regulates STAT1 by phosphorylation. PMID 14967450, PMID 22693070
68. EGFR up-regulates the activity of STAT3 by phosphorylation. PMID 22693070, PMID 14967450
69. EGFR up-regulates STAT5B by phosphorylation at Tyr743, Tyr740, Tyr725. PMID 11751923
70. EGFR up-regulates the activity of STAT5B by phosphorylation at Tyr699. PMID 11751923
71. EGFR up-regulates the activity of TLR3 by phosphorylation at Tyr858. PMID 25022196
72. EGFR up-regulates the quantity of TRIP13 by phosphorylation at Tyr56. PMID 32860853
73. EGFR up-regulates the activity of USP8 by phosphorylation at Tyr717, Tyr810. PMID 29472535
74. EGFR up-regulates VAV2 by phosphorylation at Tyr142, Tyr159, Tyr172. PMID 12454019
75. EGFR up-regulates the activity of ZNRF1 by phosphorylation at Tyr103. PMID 26572619
76. EGFR destabilizes ABCA1 by phosphorylation at Ser2054. PMID 12196520
77. EGFR down-regulates the activity of BECN1 by phosphorylation at Tyr233. PMID 24034250
78. EGFR down-regulates CALM1 by phosphorylation at Tyr100. PMID 7925415, PMID 3415247
79. EGFR down-regulates CALM2 by phosphorylation at Tyr100. PMID 3415247
80. EGFR down-regulates CALM3 by phosphorylation at Tyr100. PMID 3415247
81. EGFR down-regulates the activity of CCDC50 by phosphorylation at Tyr217, Tyr279, Tyr304. PMID 19059208
82. EGFR down-regulates the activity of CRK by phosphorylation at Tyr221. PMID 9642287
83. EGFR down-regulates EPB41 by phosphorylation at Tyr660. PMID 1647028
84. EGFR down-regulates the activity of GPRC5A by phosphorylation at Tyr350, Tyr317, Tyr320, Tyr347. PMID 25311788
85. EGFR down-regulates HDAC6 by phosphorylation at Tyr570. PMID 20029029
86. EGFR down-regulates the activity of LRRK1 by phosphorylation at Tyr971. PMID 22337768
87. EGFR down-regulates the activity of PKM by phosphorylation at Tyr148. PMID 26759242
88. EGFR destabilizes PPARG by phosphorylation at Tyr102. PMID 26718225
89. EGFR down-regulates the activity of SPRED1 by phosphorylation at Ser105. PMID 32697994
90. EGFR down-regulates the activity of SQSTM1 by phosphorylation at Tyr433. PMID 31931029
91. EGFR acts, with unknown effect, on CTNND1 by phosphorylation at Tyr228. PMID 14996911
92. EGFR acts, with unknown effect, on EZR by phosphorylation at Tyr146. PMID 15647376
93. EGFR acts, with unknown effect, on GRB2 by phosphorylation at Tyr209. PMID 11726515
94. EGFR acts, with unknown effect, on RASA1 by phosphorylation at Tyr460. PMID 1850098
95. EGFR acts, with unknown effect, on SCAMP3 by phosphorylation at Tyr41. PMID 9658162
96. EGFR acts, with unknown effect, on STAM2 by phosphorylation at Tyr192. PMID 11687594
97. EGFR up-regulates CBL by relocalization. PMID 11823423, PMID 16829981
98. EGFR increases the expression of KRT14 by transcriptional regulation (indirect). PMID 11875647
99. EGFR increases the expression of SOX2 by transcriptional regulation (indirect). PMID 19882665